TRIM27: innate immunity interactions
Curated in InnateDB. Organism: Homo sapiens.

NOD2 physically associates with TRIM27 (physical association). anti tag coimmunoprecipitation, epithelial cell, embryonic kidney cell line, PMID 22829933